EC 3.4.22.28, picornain 3C (SABIO-RK enzyme)
Other names: picornavirus endopeptidase 3C; poliovirus protease 3C; rhinovirus protease 3C; foot-and-mouth protease 3C; poliovirus proteinase 3C; rhinovirus proteinase 3C; coxsackievirus 3C proteinase; foot-and-mouth-disease virus proteinase 3C; 3C protease; 3C proteinase; cysteine proteinase 3C; hepatitis A virus 3C proteinase; protease 3C; tomato ringspot nepovirus 3C-related protease
Class: Hydrolases > Acting on peptide bonds (peptide hydrolases) > Cysteine endopeptidases

Reactions measured:
- H2O + Dabcyl-ASFMNQSKVRRFE-Edans <-> SKVRRFE-Edans + Dabcyl-ASFMNQ
- H2O + Dabcyl-KEALFQGPPQFE-Edans <-> GPPQFE-Edans + Dabcyl-KEALFQ
- H2O + Dabcyl-GLRTQSND(Edans)G <-> SND(Edans)G + Dabcyl-GLRTQ
- H2O + Dabcyl-KTLEALFQGPPVYE-Edans <-> GPPVYE-Edans + Dabcyl-KTLEALFQ
- H2O + Ac-AKDGGIFAQSRDRHYLVGTV-NH2 <-> SRDRHYLVGTV-NH2 + Ac-AKDGGIFAQ
- H2O + Ac-RHSVGATLEALFQGPPVYREIKIS-NH2 <-> GPPVYREIKIS-NH2 + Ac-RHSVGATLEALFQ
- H2O + Dabcyl-KTSAVLQSGFRKME-Edans <-> Dabcyl-KTSAVLQ + SGFRKME-Edans